Regulon: Zur regulon
Species: Xanthomonas axonopodis pv. citri str. 306
Database: RegPrecise 3
Biological process: Zinc homeostasis
Effector: Zinc ion, (Zn2+)
Regulator family: FUR
Regulator locus tag: XAC2846
Regulog: Zur - Xanthomonadales
Regulator type: Transcription factor
Regulation mode: repressor
Size: 5 genes in 4 operons
Method: comparative genomics reconstruction; positions are relative to the first gene's start codon

Regulated operons:
- yciC. Site: TAAGTGTTATATAGTAACACTCC at -43 (score 5.7). Genes: yciC (XAC0276): Putative zinc chaperone, COG0523 family.
- omr2. Site: AGTATGTTATAACATGTCATTTC at -63 (score 5.2). Genes: omr2 (XAC0690): predicted zinc-related TonB-dependent outer membrane transporter.
- omr1. Site: GACGTGGAATAATATAACATCTT at -138 (score 5.4). Genes: omr1 (XAC2829): predicted zinc-related TonB-dependent outer membrane transporter.
- amiC-folE2. Site: TTGATGTTACTTTATAACACTTG at -153 (score 5.7). Genes: amiC (XAC1780): N-acetylmuramoyl-L-alanine amidase (EC 3.5.1.28); folE2 (XAC1781): GTP cyclohydrolase I (EC 3.5.4.16) type 2.
